# nickel and cobalt resistance protein CnrR
KEGG ortholog K24078
Symbol: cnrR, cnrX

## Functional classification
KEGG Orthology (KO) > Not Included in Pathway or Brite > Unclassified: signaling and cellular processes > Others

## References
Tibazarwa C et al. Regulation of the cnr cobalt and nickel resistance determinant of Ralstonia eutropha (Alcaligenes eutrophus) CH34. J Bacteriol 182:1399-409 (2000) PMID:10671464
